Ophiobolene (cpd16573) in ModelSEED biochemistry

formula C25H42O, charge 0, mass 358.0; SMILES CC(C)=CCC[C@H](C)[C@H]1CC[C@]2(C)C[C@H]3[C@H](CC[C@@]3(C)O)/C(C)=C\C[C@@H]12; InChIKey JNYWQVTXIGGOTC-AIKDQUDGSA-N

Synonyms: (7Z)-ophiobola-7,19-dien-3-ol; Ophiobolin F; ophiobolin F

KEGG C16818; MetaCyc CPD-16664; ChEBI 78293

Formed in:
- H2O + pendp => PPi + Ophiobolene (rxn41162, EC 4.2.3.145)
Consumed in:
- 4 O2 + Ophiobolene + 4 reduced [NADPH--hemoprotein reductase] <=> 6 H2O + 4 H+ + ophiobolin C + 4 oxidized [NADPH--hemoprotein reductase] (rxn56193)